prekainate (cpd39412) in ModelSEED biochemistry

formula C10H16NO4, charge -1; SMILES CC(C)=CC[NH2+][C@@H](CCC(=O)[O-])C(=O)[O-]; InChIKey GTTRMHDYNCRQPY-QMMMGPOBSA-M

Synonyms: N-dimethylallyl-L-glutamate; N-dimethylallyl-l-glutamic acid; prekainic acid

MetaCyc CPD-22469; ChEBI 170011

Formed in:
- L-Glutamate + DMAPP => PPi + prekainate (rxn56324)
Consumed in:
- O2 + 2-Oxoglutarate + prekainate => H2O + CO2 + Succinate + Kainic acid (rxn56325)
- O2 + 2-Oxoglutarate + H+ + prekainate => H2O + CO2 + Succinate + kainate lactone (rxn56490)